RFC1
Organism: Homo sapiens

Complexes listed under this subunit:
- HT_SC_Cluster33: RFC4, RFC2, RFC1, RFC5, RFC3, CHTF18, ATAD5 [Compleat]
- RC complex: POLA1, RFC4, RFC2, RFC1, RFC5, PRIM1, PRIM2 [Compleat; PMID 8639537]
- BRD4-RFC complex: BRD4, RFC4, RFC2, RFC1, RFC5, RFC3 [CORUM, Compleat; PMID 12192049]
- RF-C complex: RFC4, RFC2, RFC1, RFC5, RFC3 [CORUM, Compleat, ComplexPortal, KEGG-MEDICUS, SIGNOR, SPIKE, hu.MAP; PMID 7651383, 8692848, 9488738, 14755292, 1670772, 15952889]